EC 3.4.24.23: matrilysin

Reaction catalysed:
- Cleavage of 14-Ala-|-Leu-15 and 16-Tyr-|-Leu-17 in B chain of insulin. No action on collagen types I, II, IV, V. Cleaves gelatin chain alpha2(I) > alpha1(I)
Other names: matrin; matrix metalloproteinase 7; PUMP-1; putative (or punctuated) metalloproteinase-1; uterine metalloendopeptidase
Comments:
- Similar in specificity to stromelysin, but more active on azocoll.
- Belongs to peptidase family M10B.
Class: Hydrolases (EC 3.-.-.-) > Acting on peptide bonds (peptidases) (EC 3.4.-.-) > Metalloendopeptidases (EC 3.4.24.-)
Cofactors recorded on its proteins: Ca(2+) (4), Zn(2+) (4)

Swiss-Prot proteins (4 in 4 organisms):
- Felis catus (Cat) (Felis silvestris catus): MMP7 (P55032)
- Homo sapiens (Human): MMP7 (P09237)
- Mus musculus (Mouse): Mmp7 (Q10738)
- Rattus norvegicus (Rat): Mmp7 (P50280)
